Curated chemical-gene interactions, Comparative Toxicogenomics Database
Organism: Homo sapiens

The compound results in increased expression of mRNA:
- MIR204, MIR29A (PMID 37436133)

Interactions in context:
- the compound inhibits the reaction [TGFB1 protein results in increased expression of ACTA2 mRNA] (PMID 37436133)
- the compound inhibits the reaction [TGFB1 protein results in increased expression of ACTA2 protein] (PMID 37436133)
- the compound inhibits the reaction [TGFB1 protein results in increased phosphorylation of AKT1 protein] (PMID 37436133)
- the compound inhibits the reaction [TGFB1 protein results in decreased expression of ATG10 mRNA] (PMID 37436133)
- the compound inhibits the reaction [TGFB1 protein results in decreased expression of ATG10 protein] (PMID 37436133)
- the compound inhibits the reaction [TGFB1 protein results in decreased expression of BECN1 mRNA] (PMID 37436133)
- the compound inhibits the reaction [TGFB1 protein results in decreased expression of BECN1 protein] (PMID 37436133)
- the compound inhibits the reaction [TGFB1 protein results in decreased expression of CDH1 mRNA] (PMID 37436133)
- the compound inhibits the reaction [TGFB1 protein results in decreased expression of CDH1 protein] (PMID 37436133)
- the compound inhibits the reaction [TGFB1 protein results in increased expression of COL1A1 mRNA] (PMID 37436133)
- the compound inhibits the reaction [TGFB1 protein results in increased expression of COL1A1 protein] (PMID 37436133)
- the compound inhibits the reaction [TGFB1 protein results in increased expression of FN1 mRNA] (PMID 37436133)
- the compound inhibits the reaction [TGFB1 protein results in increased expression of FN1 protein] (PMID 37436133)
- the compound inhibits the reaction [TGFB1 protein results in increased expression of PIK3CB mRNA] (PMID 37436133)
- the compound inhibits the reaction [TGFB1 protein results in increased phosphorylation of PIK3CB protein] (PMID 37436133)
- the compound inhibits the reaction [TGFB1 protein results in increased expression of TGFBR1 mRNA] (PMID 37436133)
- the compound inhibits the reaction [TGFB1 protein results in increased expression of TGFBR1 protein] (PMID 37436133)

Effects on cell and tissue processes:
- the compound inhibits the reaction [TGFB1 protein results in decreased autophagosome organization], in HEK293 Cells (PMID 37436133)

Compound: sinomenine (MeSH C009271)
